Reaction: (R)-3-(aryl)lactoyl-CoA hydro-lyase
KEGG reaction R12488

Equation
(R)-3-(4-Hydroxyphenyl)lactoyl-CoA <=> p-Coumaroyl-CoA + H2O

Compounds
- H2O (C00001, H2O)
- p-Coumaroyl-CoA (C00223, C30H42N7O18P3S)
- (R)-3-(4-Hydroxyphenyl)lactoyl-CoA (C22205, C30H44N7O19P3S)

Enzymes
- (R)-3-(aryl)lactoyl-CoA dehydratase (EC 4.2.1.175)

Cross-references
- RHEA: 60111

References
- Dodd D et al. A gut bacterial pathway metabolizes aromatic amino acids into nine circulating metabolites. Nature 551:648-652 (2017) PMID:29168502
